MNXR185913: tRNA(Met) cytidine acetyltransferase

Reaction: acetyl-CoA + ATP + a cytidine1402 in 16S rRNA + H2O = an N4-acetylcytidine34 in [elongator tRNAmet] + H(+) + ADP + CoA + phosphate
Mass and charge balanced.
Compounds:
- acetyl-CoA (MNXM1104266; chebi:57288), C23H34N7O17P3S, charge -4, SMILES CC(=O)SCCNC(=O)CCNC(=O)[C@H](O)C(C)(C)COP(=O)([O-])OP(=O)([O-])OC[C@H]1O[C@@H](N2C=NC3=C2N=CN=C3N)[C@H](O)[C@@H]1OP(=O)([O-])[O-]
- ATP (MNXM3; chebi:30616), C10H12N5O13P3, charge -4, SMILES NC1=NC=NC2=C1N=CN2[C@@H]1O[C@H](COP(=O)([O-])OP(=O)([O-])OP(=O)([O-])[O-])[C@@H](O)[C@H]1O
- a cytidine1402 in 16S rRNA (MNXM9714; metacycM:16S-rRNA-cytidine1402), C9H11N3O11P2*2, charge -2, SMILES [*]OP(=O)([O-])OC[C@H]1O[C@@H](N2C=CC(N)=NC2=O)[C@H](O)[C@@H]1OP(=O)([O-])O[*]
- H2O (WATER; mnx:WATER), H2O, charge 0, SMILES [H]O[H]
- an N4-acetylcytidine34 in [elongator tRNAmet] (MNXM17486; metacycM:Elongator-tRNAMet-acetylcytidine), C11H13N3O12P2*2, charge -2, SMILES [*]OP(=O)([O-])OC[C@H]1O[C@@H](N2C=CC(NC(C)=O)=NC2=O)[C@H](O)[C@@H]1OP(=O)([O-])O[*]
- H(+) (MNXM1; mnx:PROTON), H, charge 1, SMILES [H+]
- ADP (MNXM40333; chebi:456216), C10H12N5O10P2, charge -3, SMILES NC1=NC=NC2=C1N=CN2[C@@H]1O[C@H](COP(=O)([O-])OP(=O)([O-])[O-])[C@@H](O)[C@H]1O
- CoA (MNXM727276; chebi:57287), C21H32N7O16P3S, charge -4, SMILES CC(C)(COP(=O)([O-])OP(=O)([O-])OC[C@H]1O[C@@H](N2C=NC3=C2N=CN=C3N)[C@H](O)[C@@H]1OP(=O)([O-])[O-])[C@@H](O)C(=O)NCCC(=O)NCCS
- phosphate (MNXM9; chebi:43474), HO4P, charge -2, SMILES [H]OP(=O)([O-])[O-]
EC numbers: 2.3.1.193 (tRNA(Met) cytidine acetyltransferase)

The same reaction in each source database:
- ModelSEED rxn44743: H2O + ATP + Acetyl-CoA + 16S-rRNA-cytidine1402 = ADP + Phosphate + CoA + H+ + Elongator-tRNAMet-acetylcytidine
